MNXR196427: ditrans,octacis-undecaprenyl-diphosphate:KDO2-lipid-A phosphotransferase

Reaction: di-trans,poly-cis-Undecaprenyl diphosphate (MNXM1364682) + alpha-Kdo-(2->4)-alpha-Kdo-(2->6)-lipid A (E. coli) (MNXM730505) = di-trans,poly-cis-Undecaprenyl phosphate (MNXM1372531) + (Kdo)2-lipid A 1-diphosphate (MNXM146578) + H(+) (MNXM1)
Mass and charge balanced.
EC numbers: 2.7.4.29 (Kdo2-lipid A phosphotransferase)

The same reaction in each source database:
- KEGG R11186 (ditrans,octacis-undecaprenyl-diphosphate:KDO2-lipid-A phosphotransferase): di-trans,poly-cis-Undecaprenyl diphosphate + KDO2-lipid A <=> di-trans,poly-cis-Undecaprenyl phosphate + KDO2-lipid A 1-diphosphate
